Type: chemical
Organism: Homo sapiens

Targets:
1. [this chemical] up-regulates the activity of GPR35 by chemical activation. PMID 31160049

Regulator: 5-(2-propoxyphenyl)-2,3-dihydrotriazolo[4,5-d]pyrimidin-7-one
Identifier: CHEBI:92215